SBML model, repository biomodels-net/path2models: Mineral absorption

Organism: Homo sapiens
Annotated as: KEGG hsa04978

Model of “Mineral absorption” in “Homo sapiens (human)”
Minerals are one of the five fundamental groups of nutrients needed to sustain life. Of the minerals, calcium plays innumerable roles in our bodies, serving as a main component of bone as well as an intracellular messenger in muscle contraction/relaxation, neural networks, the immune system, and endocrine/exocrine cells. Iron, copper, and other metals are required for redox reactions (as cofactors) and for oxygen transport and binding (in hemoglobin and myoglobin). Many enzymes require specific metal atoms to complete their catalytic functions. Animal tissues need moderate quantities of some elements (Ca, P, K, Na, Mg, S, and Cl) and trace amounts of others (Mn, Fe, I, Co, Cr, Cu, Zn, and Se). The minerals are absorbed by either passive or active transport systems through the intestinal mucosa, often using specialized transport proteins, such as ferritin for Fe3+ and vitamin D-induced protein for calcium.
Original Entry
KGML comment: “Creation date: Mar 31, 2011 10:58:10 +0900 (GMT+09:00)”
KGML version was: 0.71

Compartments: Mineral absorption (size 1)

Species
- Tight junction: symbol qual_Tight_junction; KEGG hsa04530; GO:0005923. Original Kegg Entry Tight junction - Homo sapiens (human)
- Ca2+: symbol qual_Ca2; KEGG C00076; CHEBI:29108. Original Kegg Entry Calcium ion All given names: Calcium cation Ca2+ Calcium(2+) Calcium ion Formula: Ca
- S100G: symbol qual_S100G; KEGG hsa:795; GeneID 795; OMIM:302020; Ensembl ENSG00000169906; UniProt P29377 S100G; hgnc HGNC:1436. Original Kegg Entry Description for “S100G, CABP, CABP1, CABP9K, CALB3, MGC138379”: S100 calcium binding protein G
- Na+: symbol qual_Na; KEGG C01330; CHEBI:29101. Original Kegg Entry Sodium ion All given names: Sodium cation Na+ Sodium(1+) Sodium ion Formula: Na
- ATP2B1: symbol qual_ATP2B1; KEGG hsa:490; GeneID 490; OMIM:108731; Ensembl ENSG00000070961; UniProt P20020 ATP2B1; hgnc HGNC:814; EC 3.6.3.8. Original Kegg Entry Description for “ATP2B1, PMCA1, PMCA1kb”: ATPase, Ca++ transporting, plasma membrane 1 (EC:3.6.3.8)
- SLC8A1: symbol qual_SLC8A1; KEGG hsa:6546; GeneID 6546; OMIM:182305; Ensembl ENSG00000183023; UniProt P32418 SLC8A1; UniProt F6VPY9; UniProt Q4QQH3; UniProt Q59GN4 SLC8A1. Original Kegg Entry Description for “SLC8A1, DKFZp779F0871, FLJ37694, FLJ43417, MGC119581, NCX1”: solute carrier family 8 (sodium/calcium exchanger), member 1
- Calcitriol: symbol qual_Calcitriol; KEGG C01673; CHEBI:17823. Original Kegg Entry 1-alpha-25-Dihydroxyvitamin D3 All given names: Calcitriol 1-alpha-25-Dihydroxyvitamin D3 Formula: C27H44O3
- VDR: symbol qual_VDR; KEGG hsa:7421; GeneID 7421; OMIM:601769; Ensembl ENSG00000111424; UniProt P11473 VDR; UniProt F1D8P8; UniProt G3V1V9 VDR; hgnc HGNC:12679. Original Kegg Entry Description for “VDR, NR1I1”: vitamin D (1,25- dihydroxyvitamin D3) receptor
- TRPV6: symbol qual_TRPV6; KEGG hsa:55503; GeneID 55503; OMIM:606680; Ensembl ENSG00000165125; UniProt Q9H1D0 TRPV6; hgnc HGNC:14006. Original Kegg Entry Description for “TRPV6, ABP/ZF, CAT1, CATL, ECAC2, HSA277909, LP6728, ZFAB”: transient receptor potential cation channel, subfamily V, member 6
- Phosphate: symbol qual_Phosphate; KEGG C00009; CHEBI:18367. Original Kegg Entry Orthophosphoric acid All given names: Orthophosphate Phosphate Phosphoric acid Orthophosphoric acid Formula: H3PO4
- SLC46A1: symbol qual_SLC46A1; KEGG hsa:113235; GeneID 113235; OMIM:611672; Ensembl ENSG00000076351; UniProt Q96NT5 SLC46A1; hgnc HGNC:30521. Original Kegg Entry Description for “SLC46A1, FLJ39875, HCP1, MGC9564, PCFT”: solute carrier family 46 (folate transporter), member 1
- CYBRD1: symbol qual_CYBRD1; KEGG hsa:79901; GeneID 79901; OMIM:605745; Ensembl ENSG00000071967; UniProt Q53TN4 CYBRD1; hgnc HGNC:20797. Original Kegg Entry Description for “CYBRD1, DCYTB, FLJ23462, FRRS3”: cytochrome b reductase 1
- SLC11A: symbol qual_SLC11A; KEGG hsa:4891; KEGG hsa:6556; GeneID 4891; GeneID 6556; OMIM:600523; OMIM:600266; Ensembl ENSG00000110911; Ensembl ENSG00000018280. Original Kegg Entry Description for “SLC11A2, DCT1, DMT1, FLJ37416, NRAMP2”: solute carrier family 11 (proton-coupled divalent metal ion transporters), member 2 Description for “SLC11A1, LSH, NRAMP, NRAMP1”: solute carrier family 11 (proton-coupled divalent metal ion transporters), member 1
- SLC40A1: symbol qual_SLC40A1; KEGG hsa:30061; GeneID 30061; OMIM:604653; Ensembl ENSG00000138449; UniProt Q9NP59 SLC40A1; UniProt Q6FI62 SLC40A1; hgnc HGNC:10909. Original Kegg Entry Description for “SLC40A1, FPN1, HFE4, IREG1, MST079, MTP1, SLC11A3”: solute carrier family 40 (iron-regulated transporter), member 1
- Heme: symbol qual_Heme; KEGG C00032; CHEBI:17627. Original Kegg Entry Protoheme IX All given names: Heme Haem Protoheme Heme B Protoheme IX Formula: C34H32FeN4O4
- Fe3+: symbol qual_Fe3; KEGG C14819; CHEBI:29034. Original Kegg Entry Iron(3+) All given names: Fe3+ Fe(III) Ferric ion Iron(3+) Formula: Fe
- Fe2+: symbol qual_Fe2; KEGG C14818; CHEBI:29033. Original Kegg Entry Iron(2+) All given names: Fe2+ Fe(II) Ferrous ion Iron(2+) Formula: Fe
- FTMT: symbol qual_FTMT; KEGG hsa:2495; KEGG hsa:2512; KEGG hsa:94033; GeneID 2495; GeneID 2512; GeneID 94033; OMIM:134770; OMIM:134790. Original Kegg Entry Description for “FTH1, FHC, FTH, FTHL6, MGC104426, PIG15, PLIF”: ferritin, heavy polypeptide 1 (EC:1.16.3.1) Description for “FTL, MGC71996, NBIA3”: ferritin, light polypeptide Description for “FTMT, MTF”: ferritin mitochondrial (EC:1.16.3.1)
- HMOX: symbol qual_HMOX; KEGG hsa:3162; KEGG hsa:3163; GeneID 3162; GeneID 3163; OMIM:141250; OMIM:141251; Ensembl ENSG00000100292; Ensembl ENSG00000103415. Original Kegg Entry Description for “HMOX1, HO-1, HSP32, bK286B10”: heme oxygenase (decycling) 1 Description for “HMOX2, HO-2”: heme oxygenase (decycling) 2
- HEPH: symbol qual_HEPH; KEGG hsa:9843; GeneID 9843; OMIM:300167; Ensembl ENSG00000089472; UniProt Q9BQS7 HEPH; UniProt E9PHN8 HEPH; hgnc HGNC:4866. Original Kegg Entry Description for “HEPH, CPL, KIAA0698”: hephaestin
- TF: symbol qual_TF; KEGG hsa:7018; GeneID 7018; OMIM:190000; Ensembl ENSG00000091513; UniProt P02787 TF; UniProt A0PJA6; UniProt Q06AH7; hgnc HGNC:11740. Original Kegg Entry Description for “TF, DKFZp781D0156, PRO1557, PRO2086, TFQTL1”: transferrin
- SLC39A4: symbol qual_SLC39A4; KEGG hsa:55630; GeneID 55630; OMIM:607059; Ensembl ENSG00000147804; UniProt Q6P5W5 SLC39A4; hgnc HGNC:17129. Original Kegg Entry Description for “SLC39A4, AEZ, FLJ20327, MGC74741, ZIP4”: solute carrier family 39 (zinc transporter), member 4
- SLC31A1: symbol qual_SLC31A1; KEGG hsa:1317; GeneID 1317; OMIM:603085; Ensembl ENSG00000136868; UniProt O15431 SLC31A1; hgnc HGNC:11016. Original Kegg Entry Description for “SLC31A1, COPT1, CTR1, MGC75487”: solute carrier family 31 (copper transporters), member 1
- SLC30A1: symbol qual_SLC30A1; KEGG hsa:7779; GeneID 7779; OMIM:609521; Ensembl ENSG00000170385; UniProt Q9Y6M5 SLC30A1; hgnc HGNC:11012. Original Kegg Entry Description for “SLC30A1, ZNT1, ZRC1”: solute carrier family 30 (zinc transporter), member 1
- Zn2+: symbol qual_Zn2; KEGG C00038; CHEBI:29105. Original Kegg Entry Zinc ion All given names: Zinc cation Zn2+ Zn(II) Zinc ion Formula: Zn
- Cu+: symbol qual_Cu; KEGG C00070; CHEBI:28694. Original Kegg Entry Cu(II) All given names: Copper Cu+ Cu2+ Cu(II) Formula: Cu
- ATP7A: symbol qual_ATP7A; KEGG hsa:538; GeneID 538; OMIM:300011; Ensembl ENSG00000165240; UniProt Q04656 ATP7A; hgnc HGNC:869; EC 3.6.3.4. Original Kegg Entry Description for “ATP7A, DSMAX, FLJ17790, MK, MNK, SMAX3”: ATPase, Cu++ transporting, alpha polypeptide
- MT1M: symbol qual_MT1M; KEGG hsa:4490; KEGG hsa:4493; KEGG hsa:4494; KEGG hsa:4495; KEGG hsa:4496; KEGG hsa:4499; KEGG hsa:4501; KEGG hsa:4502. Original Kegg Entry Description for “MT1B, MT1, MT1Q, MTP”: metallothionein 1B Description for “MT1E, MT1, MTD”: metallothionein 1E Description for “MT1F, MGC32732, MT1”: metallothionein 1F Description for “MT1G, MGC12386, MT1, MT1K”: metallothionein 1G Description for “MT1H, MGC70702, MT-0, MT-1H, MT-IH, MT1”: metallothionein 1H Description for “MT1M, MGC118949, MGC40498, MT-1M, MT-IM, MT1, MT1K”: metallothionein 1M Description for “MT1X, MT-1l, MT1”: metallothionein 1X Description for “MT2A, MT2”: metallothionein 2A
- STEAP: symbol qual_STEAP; KEGG hsa:261729; KEGG hsa:26872; GeneID 261729; GeneID 26872; OMIM:605094; OMIM:604415; Ensembl ENSG00000157214; Ensembl ENSG00000164647. Original Kegg Entry Description for “STEAP2, IPCA1, PCANAP1, PUMPCn, STAMP1, STMP”: STEAP family member 2, metalloreductase Description for “STEAP1, MGC19484, PRSS24, STEAP”: six transmembrane epithelial antigen of the prostate 1
- ATOX1: symbol qual_ATOX1; KEGG hsa:475; GeneID 475; OMIM:602270; Ensembl ENSG00000177556; UniProt O00244 ATOX1; hgnc HGNC:798; EC 6.2.1.2. Original Kegg Entry Description for “ATOX1, ATX1, HAH1, MGC138453, MGC138455”: ATX1 antioxidant protein 1 homolog (yeast) (EC:6.2.1.2)
- SLC26A6: symbol qual_SLC26A6; KEGG hsa:65010; GeneID 65010; OMIM:610068; Ensembl ENSG00000225697; UniProt Q9BXS9 SLC26A6; UniProt Q9NQU1 SLC26A6; UniProt Q9Y3Y1; UniProt Q548A7 SLC26A6. Original Kegg Entry Description for “SLC26A6, DKFZp586E1422”: solute carrier family 26, member 6
- SLC9A3: symbol qual_SLC9A3; KEGG hsa:6550; GeneID 6550; OMIM:182307; Ensembl ENSG00000066230; UniProt P48764 SLC9A3; hgnc HGNC:11073. Original Kegg Entry Description for “SLC9A3, MGC126718, MGC126720, NHE3”: solute carrier family 9 (sodium/hydrogen exchanger), member 3
- FXYD2: symbol qual_FXYD2; KEGG hsa:23439; KEGG hsa:476; KEGG hsa:477; KEGG hsa:478; KEGG hsa:480; KEGG hsa:481; KEGG hsa:482; KEGG hsa:483. Original Kegg Entry Description for “ATP1B4”: ATPase, Na+/K+ transporting, beta 4 polypeptide Description for “ATP1A1, MGC3285, MGC51750”: ATPase, Na+/K+ transporting, alpha 1 polypeptide Description for “ATP1A2, FHM2, MGC59864, MHP2”: ATPase, Na+/K+ transporting, alpha 2 polypeptide (EC:3.6.3.9) Description for “ATP1A3, DYT12, MGC13276, RDP”: ATPase, Na+/K+ transporting, alpha 3 polypeptide Description for “ATP1A4, ATP1A1, ATP1AL2, MGC25056”: ATPase, Na+/K+ transporting, alpha 4 polypeptide (EC:3.6.3.9) Description for “ATP1B1, ATP1B, MGC1798”: ATPase, Na+/K+ transporting, beta 1 polypeptide
- H+: symbol qual_H; KEGG C00080; CHEBI:15378. Original Kegg Entry Hydron All given names: H+ Hydron Formula: H
- Cl-: symbol qual_Cl; KEGG C00698; CHEBI:17996. Original Kegg Entry Chloride ion All given names: Cl- Chloride Chloride ion Formula: Cl
- HCO3-: symbol qual_HCO3; KEGG C00288; CHEBI:17544. Original Kegg Entry Acid carbonate All given names: HCO3- Bicarbonate Hydrogencarbonate Acid carbonate Formula: HCO3
- SLC26A3: symbol qual_SLC26A3; KEGG hsa:1811; GeneID 1811; OMIM:126650; Ensembl ENSG00000091138; UniProt P40879 SLC26A3; hgnc HGNC:3018. Original Kegg Entry Description for “SLC26A3, CLD, DRA”: solute carrier family 26, member 3
- K+: symbol qual_K; KEGG C00238; CHEBI:29103. Original Kegg Entry Potassium ion All given names: Potassium cation K+ Potassium(1+) Potassium ion Formula: K
- SLC5A1: symbol qual_SLC5A1; KEGG hsa:6523; GeneID 6523; OMIM:182380; Ensembl ENSG00000100170; UniProt P13866 SLC5A1; hgnc HGNC:11036. Original Kegg Entry Description for “SLC5A1, D22S675, NAGT, SGLT1”: solute carrier family 5 (sodium/glucose cotransporter), member 1
- SLC6A19: symbol qual_SLC6A19; KEGG hsa:340024; GeneID 340024; OMIM:608893; Ensembl ENSG00000174358; UniProt Q695T7 SLC6A19; hgnc HGNC:27960. Original Kegg Entry Description for “SLC6A19, B0AT1, FLJ20680, FLJ34635, HND”: solute carrier family 6 (neutral amino acid transporter), member 19
- Glucose: symbol qual_Glucose; KEGG C00124; KEGG C00031; CHEBI:4139; CHEBI:4167. Original Kegg Entry D-Galactose Formula: C6H12O6 Glucose All given names: D-Glucose Grape sugar Dextrose Glucose Formula: C6H12O6
- Gly: symbol qual_Gly; KEGG C00037; KEGG C00041; KEGG C00183; KEGG C00123; KEGG C00073; KEGG C00407; KEGG C00148; KEGG C00079. Original Kegg Entry Gly All given names: Glycine Aminoacetic acid Gly Formula: C2H5NO2 L-alpha-Alanine All given names: L-Alanine L-2-Aminopropionic acid L-alpha-Alanine Formula: C3H7NO2 2-Amino-3-methylbutyric acid All given names: L-Valine 2-Amino-3-methylbutyric acid Formula: C5H11NO2 (2S)-alpha-Leucine All given names: L-Leucine 2-Amino-4-methylvaleric acid (2S)-alpha-2-Amino-4-methylvaleric acid (2S)-alpha-Leucine Formula: C6H13NO2 L-2-Amino-4methylthiobutyric acid All given names: L-Methionine Methionine L-2-Amino-4methylthiobutyric acid Formula: C5H11NO2S 2-Amino-3-methylvaleric acid Al
- Carbohydrate digestion and absorption: symbol qual_Carbohydrate_digestion_and_absorption; KEGG hsa04973. Original Kegg Entry Carbohydrate digestion and absorption - Homo sapiens (human)
- Protein digestion and absorption: symbol qual_Protein_digestion_and_absorption; KEGG hsa04974; GO:0044256; GO:0050892. Original Kegg Entry Protein digestion and absorption - Homo sapiens (human)
- Porphyrin and chlorophyll metabolism: symbol qual_Porphyrin_and_chlorophyll_metabolism; KEGG hsa00860; GO:0006778. Original Kegg Entry Porphyrin and chlorophyll metabolism - Homo sapiens (human)
- TRPM: symbol qual_TRPM; KEGG hsa:140803; KEGG hsa:54822; GeneID 140803; GeneID 54822; OMIM:607009; OMIM:605692; Ensembl ENSG00000119121; Ensembl ENSG00000092439. Original Kegg Entry Description for “TRPM6, CHAK2, HMGX, HOMG, HOMG1, HSH”: transient receptor potential cation channel, subfamily M, member 6 (EC:2.7.11.1) Description for “TRPM7, CHAK, CHAK1, FLJ20117, FLJ25718, LTRPC7, TRP-PLIK”: transient receptor potential cation channel, subfamily M, member 7
- Mg2+: symbol qual_Mg2; KEGG C00305; CHEBI:18420. Original Kegg Entry Magnesium ion All given names: Magnesium cation Mg2+ Magnesium(2+) Magnesium ion Formula: Mg
- SLC34A2: symbol qual_SLC34A2; KEGG hsa:10568; GeneID 10568; OMIM:604217; Ensembl ENSG00000157765; UniProt O95436 SLC34A2; hgnc HGNC:11020. Original Kegg Entry Description for “SLC34A2, FLJ90534, NAPI-3B, NAPI-IIb, NPTIIb”: solute carrier family 34 (sodium phosphate), member 2
- SLC26A9: symbol qual_SLC26A9; KEGG hsa:115019; GeneID 115019; OMIM:608481; Ensembl ENSG00000174502; UniProt Q7LBE3 SLC26A9; UniProt B1AVM8 SLC26A9; UniProt B3KXK1; hgnc HGNC:14469. Original Kegg Entry Description for “SLC26A9”: solute carrier family 26, member 9
- CLCN2: symbol qual_CLCN2; KEGG hsa:1181; GeneID 1181; OMIM:600570; Ensembl ENSG00000114859; UniProt P51788 CLCN2; UniProt B4DZ58 CLCN2; UniProt E9PBD9 CLCN2; UniProt B4DQT9 CLCN2. Original Kegg Entry Description for “CLCN2, CIC-2, CLC2, ECA2, ECA3, EGI11, EGI3, EGMA, EJM6, EJM8”: chloride channel 2

Logical rules
- SLC34A2: 
   inputs: VDR (activates)
- TRPV6: 
   inputs: VDR (activates)
- S100G: 
   inputs: VDR (activates)
- ATP2B1: 
   inputs: VDR (activates)
- SLC8A1: 
   inputs: VDR (activates)
- VDR: 
   inputs: Calcitriol (regulates)
- MT1M: 
   inputs: Cu+ (regulates)
- Zn2+: 
   inputs: MT1M (regulates)
- ATOX1: 
   inputs: Cu+ (regulates)
- S100G: 
   inputs: Ca2+ (regulates)
- S100G: 
   inputs: Ca2+ (regulates)
- Ca2+: 
   inputs: S100G (regulates)
- TF: 
   inputs: Fe3+ (regulates)
- HEPH: 
   inputs: SLC40A1 (regulates)